Branched-chain amino acid catabolism

Organism: Homo sapiens
Source: Reactome R-HSA-70895; GO: branched-chain amino acid catabolic process (GO:0009083)

The branched-chain amino acids, leucine, isoleucine, and valine, are all essential amino acids (i.e., ones required in the diet). They are major constituents of muscle protein. The breakdown of these amino acids starts with two common steps catalyzed by enzymes that act on all three amino acids: reversible transamination by branched-chain amino acid aminotransferase, and irreversible oxidative decarboxylation by the branched-chain ketoacid dehydrogenase complex. Isovaleryl-CoA is produced from leucine by these two reactions, alpha-methylbutyryl-CoA from isoleucine, and isobutyryl-CoA from valine. These acyl-CoA's undergo dehydrogenation, catalyzed by three different but related enzymes, and the breakdown pathways then diverge. Leucine is ultimately converted to acetyl-CoA and acetoacetate; isoleucine to acetyl-CoA and succinyl-CoA; and valine to succinyl-CoA. Under fasting conditions, substantial amounts of all three amino acids are generated by protein breakdown. In muscle, the final products of leucine, isoleucine, and valine catabolism can be fully oxidized via the citric acid cycle; in liver they can be directed toward the synthesis of ketone bodies (acetoacetate and acetyl-CoA) and glucose (succinyl-CoA) (Neinast et al. 2019).
Evidence (PubMed): 30485760

Part of: Amino acid and derivative metabolism
Contains the pathways:
- BCKDH synthesizes BCAA-CoA from KIC, KMVA, KIV

Steps, following the curated links (steps without a link are placed after those that make their inputs):

Step 1: 2-oxoglutarate + L-valine => 3-methyl-2-oxobutanoate + L-glutamate
Equation: 2OG + Leu, Ile, Val => KIC,KMVA,KIV + L-Glu
Location: cytosol
Catalysed by: BCAT1 dimer, branched-chain-amino-acid:2-oxoglutarate transaminase activity (EC 2.6.1.42)
Cytosolic branched-chain-amino-acid aminotransferase (BCAT1) catalyzes the reversible reactions of leucine, isoleucine, or valine with alpha-ketoglutarate (2-oxoglutarate) to form alpha-ketoisocaproate, alpha-keto-beta-methylvalerate, or a-ketoisovalerate, respectively, and glutamate. The active enzyme is a homodimer. Goto et al. (2005) have argued that cytosolic BCAT1 plays a major role in the generation of glutamate involved in synaptic transmission in neural tissue.
Where:
  2OG = 2-oxoglutarate(2-)
  Leu, Ile, Val = any of L-Leu, L-Ile, L-Val
  L-Leu = L-leucine zwitterion
  L-Ile = L-isoleucine zwitterion
  L-Val = L-valine zwitterion
  KIC,KMVA,KIV = any of KIC, KMVA, KIV
  KIC = 4-methyl-2-oxopentanoate
  KMVA = (S)-3-methyl-2-oxovalerate
  KIV = 3-methyl-2-oxobutanoate
  L-Glu = L-glutamate(1-)
  BCAT1 dimer = complex of 2 PXLP-BCAT1
  PXLP-BCAT1: with N6-pyridoxal phosphate-L-lysine at 222
Evidence (PubMed): 16141215
Leads on, in another pathway, to: L-Glutamate loading of synaptic vesicle (in Glutamate Neurotransmitter Release Cycle); BCKDHA:BCKDHB tetramer decarboxylates KIC, KMVA, KIV (in BCKDH synthesizes BCAA-CoA from KIC, KMVA, KIV)

Step 2: a-ketoisocaproate, a-keto-b-methylvalerate, or a-ketoisovalerate + glutamate <=> leu, ile, or val + alpha-ketoglutarate [BCAT1]
Equation: KIC,KMVA,KIV + L-Glu => 2OG + Leu, Ile, Val
Location: cytosol
Catalysed by: BCAT1 dimer, branched-chain-amino-acid:2-oxoglutarate transaminase activity (EC 2.6.1.42)
Cytosolic branched-chain-amino-acid aminotransferase (BCAT1) catalyzes the reversible reactions of alpha-ketoisocaproate, alpha-keto-beta-methylvalerate, or a-ketoisovalerate with glutamate to form leucine, isoleucine, or valine, respectively, and alpha-ketoglutarate (2-oxoglutarate). The active enzyme is a homodimer (Goto et al. 2005).
Evidence (PubMed): 16141215
Followed by: step 3

Step 3: SLC25A44 transports Leu, Ile and Val from cytosol to mitochondrial matrix
Equation: Leu, Ile, Val [cytosol] => Leu, Ile, Val [mitochondrial matrix]
Catalysed by: SLC25A44 [mitochondrial inner membrane], branched-chain amino acid transmembrane transporter activity
Mitochondrial uptake of the three branched-chain amino acids leucine (Leu), isoleucine (Ile), and valine (Val) is mediated by solute carrier family 25 member 44 (SLC25A44), localized in the inner mitochondrial membrane. This human reaction is inferred from studies of the homologous mouse protein, Slc25a44 (Yoneshiro et al. 2019).
Evidence (PubMed): 31435015
Followed by: step 4

Step 4: leu, ile, or val + alpha-ketoglutarate <=> a-ketoisocaproate, a-keto-b-methylvalerate, or a-ketoisovalerate + glutamate [BCAT2]
Equation: Leu, Ile, Val + 2OG => BCAAs + L-Glu
Location: mitochondrial matrix
Catalysed by: BCAT2 dimer, branched-chain-amino-acid:2-oxoglutarate transaminase activity (EC 2.6.1.42)
Mitochondrial branched-chain-amino-acid aminotransferase (BCAT2) catalyzes the reversible reactions of leucine, isoleucine, or valine with alpha-ketoglutarate (2-oxoglutarate) to form alpha-ketoisocaproate, alpha-keto-beta-methylvalerate, or a-ketoisovalerate, respectively, and glutamate (Bledsoe et al. 1997). The active enzyme is a homodimer (Yennawar et al. 2001, 2002). In the body, this enzyme is widely expressed but is especially abundant in muscle tissue.
Where:
  BCAAs = any of KIC, KMVA, KIV
  BCAT2 dimer = complex of 2 PXLP-BCAT2
  PXLP-BCAT2: with N6-pyridoxal phosphate-L-lysine at 229
Evidence (PubMed): 9165094, 11264579, 12269802
Leads on, in another pathway, to: BCKDHA:BCKDHB tetramer decarboxylates KIC, KMVA, KIV (in BCKDH synthesizes BCAA-CoA from KIC, KMVA, KIV)

Step 5: a-ketoisocaproate, a-keto-b-methylvalerate, or a-ketoisovalerate + glutamate <=> leu, ile, or val + alpha-ketoglutarate [BCAT2]
Equation: BCAAs + L-Glu => Leu, Ile, Val + 2OG
Location: mitochondrial matrix
Catalysed by: BCAT2 dimer, branched-chain-amino-acid:2-oxoglutarate transaminase activity (EC 2.6.1.42)
Mitochondrial branched-chain-amino-acid aminotransferase (BCAT2) catalyzes the reversible reactions of alpha-ketoisocaproate, alpha-keto-beta-methylvalerate, or a-ketoisovalerate with glutamate to form leucine, isoleucine, or valine, respectively, and alpha-ketoglutarate (Bledsoe et al. 1997). The active enzyme is a homodimer (Yennawar et al. 2001, 2002). In the body, this enzyme is widely expressed but is especially abundant in muscle tissue.
Evidence (PubMed): 9165094, 11264579, 12269802

Step 6: isobutyryl-CoA + FAD => methacrylyl-CoA + FADH2
Equation: FAD + ISB-CoA + H+ => MACR-CoA + FADH2
Location: mitochondrial matrix
Catalysed by: ACAD8 tetramer, acyl-CoA dehydrogenase activity (EC 1.3.99.3)
Mitochondrial isobutyryl-CoA dehydrogenase (ACAD8) catalyzes the reaction of isobutyryl-CoA and FAD to form methacrylyl-CoA and FADH2 (Roe et al. 1999; Nguyen et al. 2002). Crystallographic studies have shown the active enzyme to be a tetramer of ACAD8 polypeptides whose aminoterminal 23 residues, a mitochondrial targeting sequence, have been removed (Bataille et al. 2004).
Where:
  ISB-CoA = isobutyryl-CoA(4-)
  MACR-CoA = methacrylyl-CoA(4-)
  ACAD8 tetramer = complex of 4 ACAD8, 4 FAD
Evidence (PubMed): 14752098, 9889013, 12359132
Follows, from another pathway: DBT transfers BCAA to CoA (in BCKDH synthesizes BCAA-CoA from KIC, KMVA, KIV)
Followed by: step 7

Step 7: ECHS1 hydrates methacrylyl-CoA
Equation: MACR-CoA + H2O => bHIB-CoA
Location: mitochondrial matrix
Catalysed by: ECHS1 hexamer, enoyl-CoA hydratase activity (active unit: ECHS1) (EC 4.2.1.17)
Mitochondrial ECHS1 (enoyl-CoA hydratase) hexamer catalyzes the reversible addition of water to MACR-CoA (methacrylyl-CoA) to form bHIB-CoA (beta-hydroxybutyryl-CoA). Partially purified ECHS1 catalyzes this reaction with moderate efficiency in vitro, and patients deficient in the enzyme accumulate and excrete MACR-CoA (Yamada et al. 2015).
Where:
  bHIB-CoA = (S)-3-hydroxyisobutyryl-CoA(4-)
  ECHS1 hexamer = complex of 6 ECHS1
Evidence (PubMed): 26251176
Followed by: step 8

Step 8: beta-hydroxyisobutyryl-CoA + H2O => beta-hydroxyisobutyrate + CoA
Equation: H2O + bHIB-CoA => bHIBA + CoA + H+
Location: mitochondrial matrix
Catalysed by: HIBCH, 3-hydroxyisobutyryl-CoA hydrolase activity (EC 3.1.2.4)
Mitochondrial 3-hydroxyisobutyryl-CoA hydrolase (HIBCH) catalyzes the hydrolysis of beta-hydroxyisobutyryl-CoA to form beta-hydroxyisobutyrate (3-hydroxy-2-methylpropanoate) and CoA (Hawes et al. 1996).
Where:
  bHIBA = (S)-3-hydroxyisobutyrate
  CoA = coenzyme A(4-)
Evidence (PubMed): 8824301
Followed by: step 9

Step 9: beta-hydroxyisobutyrate + NAD+ <=> methylmalonyl semialdehyde + NADH + H+
Equation: NAD + bHIBA => NADH + 2M3OPROA + H+
Location: mitochondrial matrix
Catalysed by: HIBADH tetramer, 3-hydroxyisobutyrate dehydrogenase activity (EC 1.1.1.31)
Mitochondrial 3-hydroxyisobutyrate dehydrogenase (HIBADH) catalyzes the reversible reaction of beta-hydroxyisobutyrate and NAD+ to form methylmalonyl semialdehyde and NADH + H+. The biochemical properties of human HIBADH are inferred from those of its better-studied porcine homologue (Robinson and Coon 1957). Unpublished crystallographic studies (PDB 2GF2) have shown the active enzyme to be a tetramer of HIBADH polypeptides whose aminoterminal 40 residues, a mitochondrial targeting sequence, have been removed.
Where:
  2M3OPROA = (S)-methylmalonate semialdehyde
  HIBADH tetramer = complex of 4 HIBADH
Evidence (PubMed): 13416257
Followed by: step 10

Step 10: methylmalonate semialdehyde + NAD+ + CoA + H2O => propionyl-CoA + HCO3- + NADH + H+
Equation: NAD + H2O + CoA + 2M3OPROA => HCO3- + PROP-CoA + NADH + H+
Location: mitochondrial matrix
Catalysed by: ALDH6A1, methylmalonate-semialdehyde dehydrogenase (acylating, NAD+) activity (EC 1.2.1.27)
Mitochondrial methylmalonate semialdehyde dehydrogenase (ALDH6A1) catalyzes the reaction of methylmalonate semialdehyde, NAD+, and CoA to form propionyl-CoA, CO2, and NADH + H+. A human ALDH6A1 gene has been cloned. Its sequence is closely homologous to that of the better-characterized rat enzyme (Kedishvili et al. 1992) and a missense mutation in a normally well-conserved codon has been found in the allele of the gene from a patient with a defect in methylmalonic semialdehyde dehydrogenase activity (Chambliss et al. 2000).
Where:
  HCO3- = hydrogencarbonate
  PROP-CoA = propionyl-CoA(4-)
Evidence (PubMed): 10947204, 1527093
Leads on, in another pathway, to: propionyl-CoA + CO2 + ATP <=> D-methylmalonyl-CoA + ADP + orthophosphate (in Propionyl-CoA catabolism)

Step 11: methylmalonyl semialdehyde + NADH + H+ <=> beta-hydroxyisobutyrate + NAD+
Equation: NADH + 2M3OPROA + H+ => NAD + bHIBA
Location: mitochondrial matrix
Catalysed by: HIBADH tetramer, 3-hydroxyisobutyrate dehydrogenase activity (EC 1.1.1.31)
Mitochondrial 3-hydroxyisobutyrate dehydrogenase (HIBADH) catalyzes the reversible reaction of methylmalonyl semialdehyde and NADH + H+ to form beta-hydroxyisobutyrate and NAD+. The biochemical properties of human HIBADH are inferred from those of its better-studied porcine homologue (Robinson and Coon 1957). Unpublished crystallographic studies (PDB 2GF2) have shown the active enzyme to be a tetramer of HIBADH polypeptides whose aminoterminal 40 residues, a mitochondrial targeting sequence, have been removed.
Evidence (PubMed): 13416257

Step 12: alpha-methylbutyryl-CoA + FAD => tiglyl-CoA + FADH2
Equation: FAD + H+ + 2MBUT-CoA => tiglyl-CoA + FADH2
Location: mitochondrial matrix
Catalysed by: ACADSB tetramer, acyl-CoA dehydrogenase activity (EC 1.3.99.3)
Mitochondrial 2-methyl branched-chain acyl-CoA dehydrogenase (ACADSB) catalyzes the reaction of alpha-methylbutyryl-CoA and FAD to form 'tiglyl-CoA and FADH2 (Andresen et al. 2000; Gibson et al. 2000). Unpublished crystallographic data (PDB 2JIF) indicate that the enzyme is a tetramer of ACADSB polypeptides whose aminoterminal 51 residues, a mitochondrial targeting sequence, have been removed.
Where:
  2MBUT-CoA = (R)-2-methylbutanoyl-CoA(4-)
  tiglyl-CoA = 2-methylcrotonoyl-CoA(4-)
  ACADSB tetramer = complex of 4 FAD, 4 ACADSB(52-432)
Evidence (PubMed): 11013134, 10832746
Follows, from another pathway: DBT transfers BCAA to CoA (in BCKDH synthesizes BCAA-CoA from KIC, KMVA, KIV)
Followed by: step 13

Step 13: tiglyl-CoA + H2O <=> alpha-methyl-beta-hydroxybutyryl-CoA
Equation: tiglyl-CoA + H2O => aMbHBUT-CoA
Location: mitochondrial matrix
Catalysed by: enoyl-CoA hydratase, enoyl-CoA hydratase activity (EC 4.2.1.17)
Mitochondrial tiglyl-CoA is hydrolyzed to form alpha-methyl-beta-hydroxybutyryl-CoA. While crude extracts of human liver cells have been shown to catalyze the reaction, the specific enzyme responsible for it has not been identified (Sweetman and Williams 2001).
Where:
  aMbHBUT-CoA = (2S,3S)-3-hydroxy-2-methylbutanoyl-CoA(4-)
Followed by: step 14

Step 14: alpha-methyl-beta-hydroxybutyryl-CoA + NAD+ <=> alpha-methylacetoacetyl-CoA + NADH + H+
Equation: aMbHBUT-CoA + NAD => NADH + 2MACA-CoA + H+
Location: mitochondrial matrix
Catalysed by: HADH2 tetramer, (3S)-3-hydroxyacyl-CoA dehydrogenase (NAD+) activity (EC 1.1.1.35)
Mitochondrial 3-hydroxyacyl-CoA dehydrogenase type-2 (HSD17B10; HADH2) catalyzes the reversible reaction of alpha-methyl-beta-hydroxybutyryl-CoA and NAD+ to form alpha-methylacetoacetyl-CoA and NADH + H+ (Ofman et al. 2003). Crystallographic data indicate that the enzyme is a homotetramer (Kissinger et al. 2004).
Where:
  2MACA-CoA = 2-methylacetoacetyl-CoA(4-)
  HADH2 tetramer = complex of 4 HSD17B10
Evidence (PubMed): 12696021, 15342248
Followed by: step 15

Step 15: 2-methyl-3-oxobutanoyl-CoA + CoA => acetyl-CoA + propanoyl-CoA
Equation: CoA + 2MACA-CoA => PROP-CoA + Ac-CoA
Location: mitochondrial matrix
Catalysed by: ACAT1 tetramer, acetyl-CoA C-acetyltransferase activity (EC 2.3.1.9)
Mitochondrial acetyl-CoA acetyltransferase (ACAT1) catalyzes the reaction of alpha-methyl-acetoacetyl-CoA and CoA to form propionyl-CoA and acetyl-CoA. Structural studies have shown the active enzyme to be a tetramer of ACAT1 polypeptides whose amino-terminal 34 residues, a mitochondrial targeting sequence, have been removed (Haapalainen et al. 2007).
Where:
  Ac-CoA = acetyl-CoA(4-)
  ACAT1 tetramer = complex of 4 ACAT1(35-427)
Evidence (PubMed): 17371050
Leads on, in another pathway, to: CS acetylates OA to citrate (in Citric acid cycle (TCA cycle)); propionyl-CoA + CO2 + ATP <=> D-methylmalonyl-CoA + ADP + orthophosphate (in Propionyl-CoA catabolism)

Step 16: alpha-methylacetoacetyl-CoA + NADH + H+ <=> alpha-methyl-beta-hydroxybutyryl-CoA + NAD+
Equation: NADH + 2MACA-CoA + H+ => aMbHBUT-CoA + NAD
Location: mitochondrial matrix
Catalysed by: HADH2 tetramer, (3S)-3-hydroxyacyl-CoA dehydrogenase (NAD+) activity (EC 1.1.1.35)
Mitochondrial 3-hydroxyacyl-CoA dehydrogenase type-2 (HSD17B10; HADH2) catalyzes the reversible reaction of alpha-methylacetoacetyl-CoA and NADH + H+ to form alpha-methyl-beta-hydroxybutyryl-CoA and NAD+ (Ofman et al. 2003). Crystallographic data indicate that the enzyme is a homotetramer (Kissinger et al. 2004).
Evidence (PubMed): 12696021, 15342248

Step 17: isovaleryl-CoA + FAD => beta-methylcrotonyl-CoA + FADH2
Equation: FAD + ISV-CoA + H+ => bMC-CoA + FADH2
Location: mitochondrial matrix
Catalysed by: IVD tetramer, 3-methylbutanoyl-CoA dehydrogenase activity (EC 1.3.8.4)
Mitochondrial isovaleryl dehydrogenase (IVD) catalyzes the reaction of isovaleryl-CoA and FAD to form beta-methylcrotonyl-CoA and FADH2 (Finocchiaro et al. 1978; Rhead and Tanaka 1980). Crystallographic studies demonstrated the existence of a tetramer of IVD polypeptides lacking an amino-terminal mitochondrial targeting sequence (Tiffany et al. 1997).
Where:
  ISV-CoA = isovaleryl-CoA(4-)
  bMC-CoA = 3-methylbut-2-enoyl-CoA(4-)
  IVD tetramer = complex of 4 IVD, 4 FAD
Evidence (PubMed): 3597357, 6928646, 9214289
Follows, from another pathway: DBT transfers BCAA to CoA (in BCKDH synthesizes BCAA-CoA from KIC, KMVA, KIV)
Followed by: step 18

Step 18: beta-methylcrotonyl-CoA + ATP + HCO3- <=> beta-methylglutaconyl-CoA + ADP + orthophosphate + H2O (MCCA)
Equation: HCO3- + ATP + bMC-CoA => bMG-CoA + Pi + ADP + H+
Location: mitochondrial matrix
Catalysed by: 6x(Btn-MCCC1:MCCC2), methylcrotonoyl-CoA carboxylase activity (EC 6.4.1.4)
Methylcrotonyl CoA carboxylase (MCCA) catalyzes the reversible reaction of beta-methylcrotonyl-CoA, ATP, and CO2 to form beta-methylglutaconyl-CoA, ADP, orthophosphate, and H2O. Active MCCA is composed of two polypeptides, MCCA1 and MCCA2 (Baumgartner et al. 2001; Holzinger et al. 2001). The enzyme has been purified from fibroblast mitochondria. By analogy to the more thoroughly studied bovine homologue, MCCA is thought to be a hexamer of six MCCA1:MCCA2 dimers, and the MCCA1 polypeptide is thought to have a biotin moiety covalently bound to lysine residue 681. Localization of the complex to the mitochondrial inner membrane is inferred from studies of the bovine homologue (Hector et al. 1980). Mitochondrial import of MCCA1 and 2 is associated with removal of aminoterminal mitochondrial targeting sequences (Stadler et al. 2005).
Where:
  bMG-CoA = trans-3-methylglutaconyl-CoA(5-)
  6x(Btn-MCCC1:MCCC2) = complex of 6 MCCC2, 6 Btn-MCCC1
  Btn-MCCC1: with N6-biotinyl-L-lysine at 681
Evidence (PubMed): 11181649, 11406611, 7356336, 16023992
Followed by: step 19

Step 19: 3-methyl-(2E)-glutaconyl-CoA + H2O => (3S)-hydroxy-3-methylglutaryl-CoA
Equation: bMG-CoA + H2O => HMG-CoA
Location: mitochondrial matrix
Catalysed by: AUH hexamer, methylglutaconyl-CoA hydratase activity (EC 4.2.1.18)
Mitochondrial ethylglutaconyl-CoA hydratase (AUH) catalyzes the hydrolysis of beta-methylglutaconyl-CoA to yield beta-hydroxy-beta-methylglutaryl-CoA (IJlst et al. 2002; Narisawa et al. 1986). Crystallographic studies have shown the active enzyme to be a hexamer of AUH polypeptides whose amino-terminal 67 residues, a mitochondrial targeting sequence, have been removed ((Kurimoto et al. 2001).
Where:
  HMG-CoA = (3S)-3-hydroxy-3-methylglutaryl-CoA(5-)
  AUH hexamer = complex of 6 AUH
Evidence (PubMed): 3082934, 11738050, 12434311

Step 20: beta-methylglutaconyl-CoA + ADP + orthophosphate <=> beta-methylcrotonyl-CoA + ATP + HCO3- (MCCA)
Equation: bMG-CoA + Pi + ADP + H+ => HCO3- + ATP + bMC-CoA
Location: mitochondrial matrix
Catalysed by: 6x(Btn-MCCC1:MCCC2), methylcrotonoyl-CoA carboxylase activity (EC 6.4.1.4)
Methylcrotonyl CoA carboxylase (MCCA) catalyzes the reversible reaction of beta-methylglutaconyl-CoA, ADP, orthophosphate, and H2O to form beta-methylcrotonyl-CoA, ATP, and CO2. Active MCCA is composed of two polypeptides, MCCA1 and MCCA2 (Baumgartner et al. 2001; Holzinger et al. 2001). The enzyme has been purified from fibroblast mitochondria. By analogy to the more thoroughly studied bovine homologue, MCCA is thought to be a hexamer of six MCCA1:MCCA2 dimers, and the MCCA1 polypeptides are thought to have biotin moieties covalently bound to a lysine residue at position 681 in the polypeptide chain. Mitochondrial import of MCCA1 and 2 is associated with removal of aminoterminal mitochondrial targeting sequences but the exact lengths of these sequences have not been determined.
Evidence (PubMed): 11181649, 11406611

Step 21: PPM1K dephosphorylates p-BCKDH
Equation: p-BCKDH + 2 H2O => BCKDH + 2 Pi
Location: mitochondrial matrix
Catalysed by: PPM1K:Mn2+, [3-methyl-2-oxobutanoate dehydrogenase (lipoamide)]-phosphatase activity (EC 3.1.3.52)
The branched-chain alpha-ketoacid dehydrogenase (BCKDH) complex occupies a strategic point in the branched-chain amino acid (BCAA) catabolic pathway, and careful regulation of its activity is essential for correct BCAA metabolism. The overall activity of the BCKDH complex is controlled by the phosphorylation (inactivation)/dephosphorylation (activation) cycle. Mitochondrial protein phosphatase 1K (PPM1K) dephosphorylates the E1 beta subunit of BCKDH thereby regaining its active state. PPM1K requires Mn2+ as a cofactor for phosphatase activity (Wynn et al. 2012).
Where:
  p-BCKDH = complex of 6 DLD dimer:2xFAD, 24 Lipo-K105-DBT, 12 BCKDHA:p-BCKDHB tetramer
  DLD dimer:2xFAD = complex of 2 DLD, 2 FAD
  Lipo-K105-DBT: with N6-lipoyl-L-lysine at 105
  BCKDHA:p-BCKDHB tetramer = complex of 2 BCKDHA, 2 TDP, 2 p-S342-BCKDHB
  TDP = thiamine(1+) diphosphate(3-)
  p-S342-BCKDHB: with O-phospho-L-serine at 342
  BCKDH = complex of 6 DLD dimer:2xFAD, 12 BCKDHA:BCKDHB tetramer, 24 Lipo-K105-DBT
  BCKDHA:BCKDHB tetramer = complex of 2 BCKDHA, 2 BCKDHB, 2 TDP, 4 K+
  PPM1K:Mn2+ = complex of PPM1K, Mn2+
Evidence (PubMed): 22291014
Leads on, in another pathway, to: DLD dimer dehydrogenates dihydrolipoyl (in BCKDH synthesizes BCAA-CoA from KIC, KMVA, KIV); BCKDHA:BCKDHB tetramer decarboxylates KIC, KMVA, KIV (in BCKDH synthesizes BCAA-CoA from KIC, KMVA, KIV); DBT transfers BCAA to CoA (in BCKDH synthesizes BCAA-CoA from KIC, KMVA, KIV)

Step 22: BCKDK phosphorylates BCKDH
Equation: BCKDH + 2 ATP => p-BCKDH + 2 ADP + H+
Location: mitochondrial matrix
Catalysed by: BCKDK dimer, protein kinase activity
Mitochondrial 3-methyl-2-oxobutanoate dehydrogenase (lipoamide) kinase (BCKDK) catalyses the phosphorylation and inactivation of the branched-chain alpha-ketoacid dehydrogenase (BCKDH) complex, the key regulatory enzyme of the valine, leucine and isoleucine catabolic pathways (Li et al. 2004, Wynn et al. 2004). BCKDH occupies a strategic point in the branched-chain amino acid (BCAA) catabolic pathway, and careful regulation of its activity is essential for correct BCAA metabolism. The overall activity of the BCKDH complex is controlled by the phosphorylation (inactivation)/dephosphorylation (activation) cycle.
Defects in BCKDK can cause branched-chain ketoacid dehydrogenase kinase deficiency (BCKDKD; MIM:614923), a metabolic disorder characterised by autism, epilepsy, intellectual disability, and reduced BCAAs (Novarino et al. 2012, Garcia-Cazorla et al. 2014).
Where:
  BCKDK dimer = complex of 2 BCKDK
Evidence (PubMed): 24449431, 22956686, 15166214, 15576032

Step 23: CRAT transfers ISB to CAR
Equation: CAR + ISB-CoA => ISB-CAR + CoA
Location: mitochondrial matrix
Catalysed by: CRAT [mitochondrial inner membrane], carnitine O-acyltransferase activity (EC 2.3.1)
Carnitine O-acetyltransferase (CRAT) transfers the isobutyryl (ISB) moiety from ISB-CoA to (R)-carnitine, producing isobutyrylcarnitine (ISB-CAR) (Violante, 2013).
Where:
  CAR = (R)-carnitine
  ISB-CAR = O-isobutyryl-L-carnitine
Evidence (PubMed): 23485643
Follows, from another pathway: DBT transfers BCAA to CoA (in BCKDH synthesizes BCAA-CoA from KIC, KMVA, KIV)

Step 24: GLYAT transfers ISB to glycine
Equation: Gly + ISB-CoA => CoA + H+ + ISB-Gly
Location: mitochondrial matrix
Catalysed by: GLYAT, glycine N-acyltransferase activity (EC 2.3.1.13)
Glycine N-acyltransferase (GLYAT) transfers the isobutyryl moiety from ISB-CoA to glycinate, forming isobutyrylglycinate (Gregersen et al., 1986).
Where:
  Gly = glycine zwitterion
  ISB-Gly = N-isobutyrylglycinate
Evidence (PubMed): 3707752
Follows, from another pathway: DBT transfers BCAA to CoA (in BCKDH synthesizes BCAA-CoA from KIC, KMVA, KIV)

Genes (sub-pathways included) (23): ACAD8, ACADSB, ACAT1, ALDH6A1, AUH, BCAT1, BCAT2, BCKDHA, BCKDHB, BCKDK, CRAT, DBT, DLD, ECHS1, GLYAT, HIBADH, HIBCH, HSD17B10, IVD, MCCC1, MCCC2, PPM1K, SLC25A44